These data suggest that arsenicals activate MAPK signaling both through ROS, as well as by direct association ()
The role of reactive oxygen species in arsenite and monomethylarsonous acid-induced signal transduction in human bladder cells. Eblin KE, et al. Toxicology. ;250(1):47-54. PMC2567114, F6

These data suggest that arsenicals activate MAPK signaling both through ROS, as well as by direct association (). If the effect of ROS in MAPK signaling by arsenicals occurs mainly downstream of Src activation, it suggests activation of the pathway upstream of Src by direct association of the arsenical with proteins in the signaling pathways, in addition to ROS performing as a signaling molecule. Support for this idea comes from studies by Simeonova and Luster, where it was found that arsenicals may activate MAPK by binding cysteine rich areas of epidermal growth factor receptor (EGFR) leading to Ras and subsequent ERK activation (; ).
